Pathway figure: Identification of (2S,3S)-Beta-Methyltryptophan as the Real Biosynthetic Intermediate of Antitumor Agent Streptonigrin
Paper: Identification of (2S,3S)-β-Methyltryptophan as the Real Biosynthetic Intermediate of Antitumor Agent Streptonigrin. Dekun Kong, et al. Sci Rep. 2016;6:20273. PMC4742848, F4

Caption: . StnR/K3/Q1-catalyzed biosynthesis of (2S,3R)- and (2S,3S)-β-MeTrp from L-Trp and the modified biosynthetic pathway of STN.
